benthiocarb
organism not stated, Comparative Toxicogenomics Database, MeSH C037925

Interactions in context:
- CYP2B1 protein results in increased oxidation of benthiocarb (PMID 2133094)
